Organism: Ligilactobacillus salivarius (strain UCC118) (Lactobacillus salivarius)

Sub-pathway: UMP from uracil
Step 1 of 1: Uracil phosphoribosyltransferase, gene upp (LSL_0593), UniProt Q1WUD3, EC 2.4.2.9
  UMP + diphosphate = 5-phospho-alpha-D-ribose 1-diphosphate + uracil [RHEA:13017]
  Cofactors: Mg(2+)
  Regulation: Allosterically activated by GTP.
  Function: Catalyzes the conversion of uracil and 5-phospho-alpha-D-ribose 1-diphosphate (PRPP) to UMP and diphosphate.
  Evidence for the pathway: by sequence model

Sub-pathway: UMP from uridine
Step 1 of 1: Uridine kinase, gene udk (LSL_0816), UniProt Q1WTY6, EC 2.7.1.48
  uridine + ATP = UMP + ADP + H(+) [RHEA:16825]
  cytidine + ATP = CMP + ADP + H(+) [RHEA:24674]
  Location: Cytoplasm
  Evidence for the pathway: by sequence model

Pathway: UMP biosynthesis via salvage pathway (pyrimidine metabolism) in Ligilactobacillus salivarius (strain UCC118) (Lactobacillus salivarius).
